SOCS6: innate immunity interactions
Curated in InnateDB. Organism: Homo sapiens.

CUL5 interacts with SOCS6 (physical association). affinity chromatography technology, PMID 21030588; affinity chromatography technology, PMID 21145461; anti tag coimmunoprecipitation, epithelial cell, embryonic kidney cell line, PMID 21145461
SOCS6 interacts with MIR203 (transcriptional regulation; MIR203 rna, SOCS6 rna). enzymatic study, epithelial cell, embryonic kidney cell line, PMID 22917968